il10rb (ZFIN:ZDB-GENE-050909-1)
Organism: Danio rerio
Type: Gene Ontology causal activity model

Annotated activities:
- il10rb has interferon receptor activity [genetic interaction: PMID 19717522]
- il10rb acts causally upstream of or within immune response-activating signaling pathway [curator inference: PMID 17371995]
Other statements:
- il10rb (located in membrane) [curator inference: PMID 17371995]